Regulon: RafR regulon
Species: Klebsiella pneumoniae subsp. pneumoniae MGH 78578
Database: RegPrecise 3
Biological process: Raffinose utilization
Effector: Raffinose
Regulator family: LacI
Regulator locus tag: KPN_04202
Regulog: RafR - Enterobacteriales
Regulator type: Transcription factor
Regulation mode: repressor
Size: 2 genes in 1 operons
Method: comparative genomics reconstruction; positions are relative to the first gene's start codon

Regulated operons:
- rafA-rafY. Sites: GATCCGAAACGTTTTGGTTG at -75 (score 6.1); CATCCGAAACGTTTCGGATC at -54 (score 6.6). Genes: rafA (KPN_04203): Alpha-galactosidase (EC 3.2.1.22); rafY (KPN_04204): Raffinose permease.
